Cobalt-precorrin 5A (cpd19177) in ModelSEED biochemistry

formula C45H46CoN4O16, charge -6, mass 965.0; SMILES CC1OC(=O)C[C@@]2(C)[C@H](CCC(=O)[O-])C3=CC4=[N+]5C(=C(CCC(=O)[O-])[C@]4(C)CC(=O)[O-])C[C@@]4(C)C(=CC(=O)[O-])C(CCC(=O)[O-])=C6CC7=[N+]8C(=C(CC(=O)[O-])[C@@]7(C)CCC(=O)[O-])C12[N]3[Co-2]58[NH+]64; InChIKey YUGVSOGTUWIDNI-IBAGIMPYSA-I

Synonyms: Co-precorrin-5A; cobalt-precorrin-5A

KEGG C16242; MetaCyc CPD-9042; ChEBI 60062

Formed in:
- S-Adenosyl-L-methionine + H+ + Cobalt-precorrin 4 <=> S-Adenosyl-homocysteine + Cobalt-precorrin 5A (rxn39512, EC 2.1.1.271)
Consumed in:
- H2O + Cobalt-precorrin 5A <=> Acetaldehyde + Cobalt-precorrin 5B (rxn39858, EC 3.7.1.12)
- H2O + Cobalt-precorrin 5A <=> H+ + Acetaldehyde + Co-precorrin-5B (rxn49763)